Organism: Homo sapiens
Source: TCDB, family

Members (6):
- ARRB1, ARRB2, ARRDC3, PLEKHF1, TXNIP, ZFYVE16

Category: Alpha/Beta-Arrestin (ARRB)